Regulon: ZntR regulon
Species: Salmonella typhimurium LT2
Database: RegPrecise 3
Biological process: Zinc resistance
Effector: Zinc ion, (Zn2+)
Regulator family: MerR
Regulator locus tag: STM3412
Regulog: ZntR - Enterobacteriales
Regulator type: Transcription factor
Regulation mode: activator
Size: 1 genes in 1 operons
Method: comparative genomics reconstruction; positions are relative to the first gene's start codon

Regulated operons:
- zntA. Site: ACTCTGGAGTCGACTCCAGAGT at -67 (score 7.7). Genes: zntA (STM3576): Lead, cadmium, zinc and mercury transporting ATPase (EC 3.6.3.3) (EC 3.6.3.5); Copper-translocating P-type ATPase (EC 3.6.3.4).
